Pathway figure: DMGs in the KEGG 'Toll-like receptor signaling' pathway
Paper: An imprinted rheumatoid arthritis methylome signature reflects pathogenic phenotype. John W Whitaker, et al. Genome Med. 2013;5(4):40-40. PMC3706831, F5

Caption: DMGs in the KEGG 'Toll-like receptor signaling' pathway. The methylation status at the promoters of genes within the pathway is shown. The coloring scheme is as follows: yellow are hyper-methylated in RA, blue are hypo-methylated in RA and green contain no significantly DML in their promoters.
